Curated chemical-gene interactions, Comparative Toxicogenomics Database
Organism: Sus scrofa

Interactions in context:
- CYP3A29 protein results in increased chemical synthesis of the compound (PMID 20863320)
- Ketoconazole inhibits the reaction [CYP3A29 protein results in increased chemical synthesis of the compound] (PMID 20863320)
- Troleandomycin inhibits the reaction [CYP3A29 protein results in increased chemical synthesis of the compound] (PMID 20863320)

Compound: 6 beta-hydroxytestosterone (MeSH C025591)
